TMEM272 (Homo sapiens): relations recorded in Comparative Toxicogenomics Database

TMEM272 is affected by all-trans-retinoic acid [PMID 33167477]; benzo[a]pyrene [PMID 27901495]; bisphenol A [PMID 31601247]; fulvestrant [PMID 31601247]; perfluorononanoic acid [PMID 25812627]; perfluorooctane-1-sulfonic acid [PMID 25812627]; perfluorooctanoic acid [PMID 25812627]; triclosan [PMID 30510588].